Pathway figure: Design of chemical probes for S-2-carboxypropylated protein profiling
Paper: Discovery and Profiling of Protein Cysteine S-2-Carboxypropylation. Jiabao Song, et al. Molecules. 2025 Nov;30(21). PMC12608796, F1

Caption: Design of chemical probes for S-2-carboxypropylated protein profiling. (A) Proposed pathway for the formation of cellular protein S-2-carboxypropylation. The protein can either directly conjugate with methacrylate or react with methacrylyl-CoA first and then be hydrolyzed to form S-2-carboxypropylation. (B) The structures of methacrylic acid, PMAA, IA, and PIBA. (C) Scheme for the probe PMAA to capture cellular S-2-carboxypropylated proteins. The cellular proteins were reacted with PMAA and further conjugated with biotin through a click reaction, after which the labeled proteins could be visualized through streptavidin detection (red lines signifying protein bands)
